EC 3.1.26.3: ribonuclease III (BRENDA) (part 7 of 7)
Reaction: Endonucleolytic cleavage to 5'-phosphomonoester

Maeda, T.; Tanaka, Y.; Takemoto, N.; Hamamoto, N.; Inui, M. RNase III mediated cleavage of the coding region of mraZ mRNA is required for efficient cell division in Corynebacterium glutamicum (2016), Mol. Microbiol., 99, 1149-1166 .
Organisms: Corynebacterium glutamicum
Protein: A4QFE0
Natural substrates and products: mraZ mRNA + H2O -> ? (the degradation of mraZ mRNA is performed by RNase III and the 3'-to-5' exoribonuclease, PNPase. The cleavage site for mraZ mRNA by RNase III is in the coding region)
Function: malfunction (deletion of cgR_1596 causes a defect in cell separation, deletion mutant of gene cgR_1959 (DELTArnc mutant) shows an elongated cell shape, and presence of several lines on the cell surface, indicating a required of RNase III for maintaining normal cell morphology in Corynebacterium glutamicum, phenotype, overview. The level of mraZ mRNA is increased, whereas cgR_1596 mRNA encoding a putative cell wall hydrolase and ftsEX mRNA is decreased in the DELTArnc mutant. The half-life of mraZ mRNA is significantly prolonged in the DELTArnc and the DELTApnp mutant strains); physiological function (RNase III mediated cleavage of the coding region of mraZ mRNA is required for efficient cell division in Corynebacterium glutamicum. MraZ is a transcriptional repressor of ftsEX in Corynebacterium glutamicum. Degradation of mraZ mRNA is performed by RNase III and the 3'-to-5' exoribonuclease, PNPase. Overproduction of MraZ results in an elongated cell shape. RNase III is required for efficient expression of MraZ-dependent ftsEX and MraZ-independent cgR_1596)
Variants: generation of a deletion mutant of gene cgR_1959, the DELTArnc mutant. Deletion of the rnc gene encoding RNase III results in cell elongation in Corynebacterium glutamicum strain R. Microarray analysis and quantitative reverse transcription polymerase chain reaction (qRT-PCR) analysis show that the level of mraZ mRNA increases, whereas cgR_1596 and ftsEX mRNA are decreased in the DELTArnc mutant. RNase III cleaves the coding region of mraZ mRNA. Deletion of cgR_1596 caused a defect in cell separation. Phenotype, overview
Cloning: gene rnc or cgR_1959, quantitative reverse transcription polymerase chain reaction (qRT-PCR) analysis
Names used: cgR_1959; RNase III; rnc

Carnes, J.; McDermott, S.; Stuart, K. RNase III domain of KREPB9 and KREPB10 association with editosomes in Trypanosoma brucei (2018), mSphere, 3, e00585-17 .
Organisms: Trypanosoma brucei, Trypanosoma brucei 927/4 GUTat10.1
Protein: Tb09.160.3050 (Q38F97), Tb08.26E13.380;Tb927.8.5700 (Q57X12) [Trypanosoma brucei, Trypanosoma brucei 927/4 GUTat10.1]
Function: malfunction (while RNA interference (RNAi) knockdown of either KREPB9 or KREPB10 produces no growth defect in procyclic-form parasites, the extent of the knockdown is relatively weak, with only 29% of KREPB9 mRNA or 43% of KREPB10 mRNA eliminated in each cell line) [Trypanosoma brucei]; metabolism (editosomes are the multiprotein complexes that catalyze the insertion and deletion of uridines to create translatable mRNAs in the mitochondria of kinetoplastids. Recognition and cleavage of a broad diversity of RNA substrates in vivo require three functionally distinct RNase III-type endonucleases (that act at distinct sites), as well as five additional editosome proteins that contain noncatalytic RNase III domains. RNase III domains have been identified in the editosome accessory proteins KREPB9 and KREPB10, suggesting a role related to editing endonuclease function, although KREPB9 and KREPB10 are not essential in either bloodstream-form parasites or procyclic-form parasites. Editosome interactions with KREPB9 and KREPB10 are mediated by the noncatalytic RNase III domain, consistent with a role in endonuclease specialization in Trypanosoma brucei. KREPB9 and KREPB10 are essential for editosome association, potentially via dimerization with RNase III domains in other editosome proteins) [Trypanosoma brucei]; physiological function (importance of RNase III domain interactions to editosome architecture. Association of KREPB9 and KREPB10 with about 20S editosomes requires the RNase III structure) [Trypanosoma brucei]
Localisation: cytoplasm [Trypanosoma brucei]; mitochondrion [Trypanosoma brucei]
Variants: G238R (site-directed mutagenesis of KREPB10, the mutant has reduced steady-state levels compared to wild-type KREPB10) [Trypanosoma brucei]; G238V (site-directed mutagenesis of KREPB10, the mutant has reduced steady-state levels compared to wild-type KREPB10) [Trypanosoma brucei]; G270R (site-directed mutagenesis of KREPB9, the G270R mutant protein is considerably weaker due to the lower steady-state level) [Trypanosoma brucei]; G270V (site-directed mutagenesis of KREPB9, mutant does not appear to shift compared to the wild-type) [Trypanosoma brucei]; generation of KREPB9 and KREPB10 null mutants. KREPB9 null cells show negligible differences in growth compared to parental 427 wild-type cells and single-knockout cells that retain KREPB9 expression. In KREPB10 null cells, growth is identical to single-knockout cells that retain KREPB10 expression, negligible differences from 427 wild-type cells [Trypanosoma brucei]
Cloning: in procyclic-form parasite cells, V5-tagged KREPB9 or KREPB10 alleles are constitutively expressed from the tubulin locus in the background of the respective CN cell line in the absence of the tet-regulated expression of the wild-type allele in the rDNA locus [Trypanosoma brucei]
Names used: KREPB10 [Trypanosoma brucei]; KREPB9 [Trypanosoma brucei]; RNase III [Trypanosoma brucei]; Tb09.160.3050 [Trypanosoma brucei]; Tb927.8.5700 [Trypanosoma brucei]

Comeau, M.A.; Lafontaine, D.A.; Abou Elela, S. The catalytic efficiency of yeast ribonuclease III depends on substrate specific product release rate (2016), Nucleic Acids Res., 44, 7911-7921 .
Organisms: Saccharomyces cerevisiae, Saccharomyces cerevisiae JAY291
Protein: C7GRB2 [Saccharomyces cerevisiae, Saccharomyces cerevisiae JAY291]
Substrates and products: the catalytic efficiency of yeast ribonuclease III depends on substrate specific product release rate. Development of a real-time FRET assay for the detection of dsRNA degradation by yeast RNase III (Rnt1p) and detection of kinetic bottlenecks controlling the reactivity of different substrates. Rnt1p cleavage reaction is not only limited by the rate of catalysis but can also depend on base-pairing of product termini. Cleavage products terminating with paired nucleotides, like the degradation signals found in coding mRNA sequence, were less reactive and more prone to inhibition than products having unpaired nucleotides found in noncoding RNA substrates [Saccharomyces cerevisiae, Saccharomyces cerevisiae JAY291]; RNA + H2O -> ? (RNA substrate tested are U5, U2, Mig2, and Yta6. Comparison between the association and dissociation kinetics of Mig2 and U5 products indicated that Mig2 products have a 2fold higher association rate and an 8fold lower dissociation rate. The reactivity of Rnt1p substrates is defined by the basepairing of the cleavage site, substrate specificity, overview) [Saccharomyces cerevisiae, Saccharomyces cerevisiae JAY291]
Metals and ions: KCl (KCl reduces the stability of Rnt1p/RNA complex) [Saccharomyces cerevisiae]
Inhibitors (-): product inhibition, presence of 800 nM products reduces the value of the initial phase kcat by 5fold. The reduction of Rnt1p activity by the product is impaired when the reaction is carried out with a buffer containing 500 mM KCl, which reduces the stability of Rnt1p/RNA complex. Addition of Xrn1p, which degrades the reaction products, to the cleavage reaction significantly increases the steady-state catalytic rate of Rnt1p without affecting the initial burst phase [Saccharomyces cerevisiae]
KM: real-time analysis of Rnt1p cleavage kinetics, RNA binding to purified Rnt1p is monitored, Michaelis-Menten kinetics [Saccharomyces cerevisiae]; 0.11 mM for RNA (pH 8.5, 30°C, recombinant enzyme) [Saccharomyces cerevisiae]
kcat: 1.08 s-1 for RNA (pH 8.5, 30°C, recombinant enzyme) [Saccharomyces cerevisiae]
Function: evolution (the enzyme is a member of the ribonuclease III (RNase III) family) [Saccharomyces cerevisiae]; physiological function (members of the ribonuclease III (RNase III) family regulate gene expression by triggering the degradation of double stranded RNA (dsRNA)) [Saccharomyces cerevisiae]
pH optimum: 8.5 (assay at) [Saccharomyces cerevisiae]
Temperature optimum: 30 °C (assay at) [Saccharomyces cerevisiae]
Cloning: gene RNT1, recombinant expression [Saccharomyces cerevisiae]
Purification: recombinant enzyme [Saccharomyces cerevisiae]
Names used: RNase III [Saccharomyces cerevisiae]; RNT1 [Saccharomyces cerevisiae]; Rnt1p [Saccharomyces cerevisiae]

Le Rhun, A.; Lecrivain, A.L.; Reimegard, J.; Proux-Wera, E.; Broglia, L.; Della Beffa, C.; Charpentier, E. Identification of endoribonuclease specific cleavage positions reveals novel targets of RNase III in Streptococcus pyogenes (2017), Nucleic Acids Res., 45, 2329-2340 .
Organisms: Streptococcus pyogenes serotype M1, Streptococcus pyogenes serotype M1 SF370 (M1GAS)
Protein: rnc (P66670) (and isogenic derivatives) [Streptococcus pyogenes serotype M1, Streptococcus pyogenes serotype M1 SF370 (M1GAS)]
Substrates and products: development of a method, called identification of specific cleavage position (ISCP), which enables the identification of direct endoribonuclease targets in vivo by comparing the 5' and 3' ends of processed transcripts between wild-type and RNase-deficient strains. The double-stranded specific RNase III in the human pathogen Streptococcus pyogenes is used as a model. Mapping of 92 specific cleavage positions (SCPs) among which, 48 are previously described and 44 are new, with the characteristic 2 nucleotides 3' overhang of RNase III. Most SCPs are located in untranslated regions of RNAs. Screening for RNase III targets using transcriptomic differential expression analysis (DEA) and comparison with the RNase III targets identified using the ISCP method. Method evaluation, overview. pre-rRNA maturation by RNase III [Streptococcus pyogenes serotype M1, Streptococcus pyogenes serotype M1 SF370 (M1GAS)]
Function: malfunction (in Streptomyces pyogenes, under standard growth conditions, RNase III has a limited impact both on antisense transcripts and on global gene expression with the expression of most of the affected genes being downregulated in an RNase III deletion mutant) [Streptococcus pyogenes serotype M1]; physiological function (in Streptomyces pyogenes, under standard growth conditions, RNase III has a limited impact both on antisense transcripts and on global gene expression with the expression of most of the affected genes being downregulated in an RNase III deletion mutant. pre-rRNA maturation by RNase III. RNase III has a limited impact on gene expression regulation) [Streptococcus pyogenes serotype M1]
Variants: construction of a complemented DELTArnc strain [Streptococcus pyogenes serotype M1]
Cloning: gene rnc [Streptococcus pyogenes serotype M1]
Names used: RNase III [Streptococcus pyogenes serotype M1]; rnc [Streptococcus pyogenes serotype M1]

Altuvia, Y.; Bar, A.; Reiss, N.; Karavani, E.; Argaman, L.; Margalit, H. In vivo cleavage rules and target repertoire of RNase III in Escherichia coli (2018), Nucleic Acids Res., 46, 10380-10394 .
Organisms: Escherichia coli, Escherichia coli MG1655
Protein: rnc (P0A7Y0) [Escherichia coli, Escherichia coli MG1655]
Natural substrates and products: identification of the cleavage targets of the endonucleolytic enzyme at a transcriptome-wide scale and delineation of its in vivo cleavage rules, overview. Usage of tailored RNA-seq-based technology, which allows transcriptome-wide mapping of RNase III cleavage sites at a nucleotide resolution establishing a cleavage pattern of a double cleavage in an intra-molecular stem structure, leaving 2-nt-long 3' overhangs, and refines the base-pairing preferences in the cleavage site vicinity. The two stem positions between the cleavage sites are highly base-paired, usually involving at least one G-C or C-G base pair. A clear distinction between intra-molecular stem structures that are RNase III substrates and intra-molecular stem structures randomly selected across the transcriptome, emphasizing the in vivo specificity of RNase III [Escherichia coli, Escherichia coli MG1655]
Substrates and products: identification of RNase III cleavage sites and generation of a map of the cleavage sites in both intra-molecular and intermolecular duplex substrates. The recognition of DC targets by RNase III is highly specific [Escherichia coli, Escherichia coli MG1655]
Function: physiological function (bacterial RNase III plays important roles in the processing and degradation of RNA transcripts. A clear distinction between intramolecular stem structures that are RNase III substrates and intra-molecular stem structures randomly selected across the transcriptome, emphasizing the in vivo specificity of RNase III) [Escherichia coli]
Names used: RNase III [Escherichia coli]

Xu, W.; Liu, Y.; Liu, Y.; Liu, L.; Zhan, Y.; Zhuang, C.; Lin, J.; Chen, M.; Li, J.; Cai, Z.; Huang, W.; Zhang, Y. Artificial small RNA for sequence specific cleavage of target RNA through RNase III endonuclease Dicer (2016), Oncotarget, 7, 54549-54554 .
Organisms: Homo sapiens
Protein: DICER1 (Q9UPY3)
Substrates and products: Dicer protein binds to target RNA through an asRNA and induces the cleavage of target RNA
Variants: an artificial small RNA (asRNA), composed of a Dicer-binding RNA element and an antisense RNA, can be used to induce Dicer to process and degrade a specific RNA. Development of a method which is named DICERi for gene silencing or RNA editing. To prove the feasibility of asRNA, MALAT-1 is selected as target and Hela and MDA-MB-231 cells are used as experimental models. The results of qRT-PCR show that the introduction of asRNA decreases the relative expression level of target gene significantly. Cell proliferation and cell migration are both suppressed remarkably after asRNA is expressed in Hela and MDA-MB-231 cells. T gene silencing effects were caused by Dicer. When the cleavage role of Dicer is silenced, the relative expression level of MALAT-1 is not affected after the introduction of asRNA. The effect of asRNA is dependent on Dicer. Method evaluation, overview
Names used: Dicer; RNase III endonuclease

Hotto, A.M.; Castandet, B.; Gilet, L.; Higdon, A.; Condon, C.; Stern, D.B. Arabidopsis chloroplast mini-ribonuclease III participates in rRNA maturation and intron recycling (2015), Plant Cell, 27, 724-740 .
Organisms: Arabidopsis thaliana
Protein: RNC3 (Q6NQK8), RNC4 (Q94F12)
Function: evolution (the two Arabidopsis thaliana chloroplast Mini-RNase III-like enzymes share 75% amino acid sequence identity); malfunction (whereas rnc3 and rnc4 null mutants have no visible phenotype, rnc3/rnc4 (rnc3/4) double mutants are slightly smaller and chlorotic compared with the wild-type. Imprecise maturation of 23S rRNA is observed in the rnc3/4 double mutant, suggesting that exoribonucleases generate staggered ends in the absence of specific Mini-III-catalyzed cleavages. A similar phenotype is found at the 3' end of the 16S rRNA, and the primary 4.5S rRNA transcript contained 3' extensions, suggesting that Mini-III catalyzes several processing events of the polycistronic rRNA precursor. The rnc3/4 mutant shows overaccumulation of a noncoding RNA complementary to the 4.5S-5S rRNA intergenic region, and its presence correlates with that of the extended 4.5S rRNA precursor. Mature 23S rRNA 3' ends are unaffected by mini-RNase III deficiency); metabolism (the enzyme is involved in plastid rRNA maturation); physiological function (RNase III proteins recognize double-stranded RNA structures and catalyze endoribonucleolytic cleavages that often regulate gene expression. Arabidopsis thaliana chloroplast mini-ribonuclease III participates in rRNA maturation and intron recycling, overview. Key role of Mini-III in intron and noncoding RNA regulation)
Localisation: chloroplast
Variants: generation of null mutants for both genes RNC3 and RNC4 from the T-DNA insertion collection, termed rnc3-1 and rnc4-1, respectively, and of a double knockout mutant rnc3/4. Phenotypes, overview. rRNA deficiencies observed in rnc3/4 can be complemented by an RNC transgene
Cloning: gene At1g55140, sequence comparison and phylogenetic analysis; gene At3g13740, sequence comparison and phylogenetic analysis
Names used: At1g55140 (locus name); At3g13740 (locus name); RNase III; RNC3; RNC4

Paudyal, S.; Alfonso-Prieto, M.; Carnevale, V.; Redhu, S.; Klein, M.; Nicholson, A. Combined computational and experimental analysis of a complex of ribonuclease III and the regulatory macrodomain protein, YmdB (2015), Proteins, 83, 459-472 .
Organisms: Escherichia coli
Protein: rnc (P0A7Y0)
Function: malfunction (the YmdB R40A mutation causes a 16fold increase in KD, and the D128A mutation in both RNase III subunits (D128A/D1280A) causes an 83fold increase in KD); complex formation of ribonuclease III with the regulatory macrodomain protein, YmdB, protein-protein docking and interaction analysis by homology modelling (using the Escherichia coli RNase III homodimer as template, PDB entry 1SPV, 2.0 A resolution) and surface plasmon resonance (SPR) analysis, kinetic and thermodynamic values for the YmdB-RNase III interaction, and the effect of specific mutations, overview. Interaction of the conserved YmdB residue R40 with specific RNase III residues at the subunit interface
Variants: D128A (site-directed mutagenesis, the D128A mutation in both RNase III subunits, D128A/D128'A, causes an 83fold increase in KD in the interaction of RNase III with YmdB)
Cloning: gene rnc, phylogenetic analysis, recombinant expression of His6-tagged wild-type and mutant enzymes in Escherichia coli
Purification: recombinant His6-tagged wild-type and mutant enzymes from Escherichia coli by nickel affinity chromatography
Names used: Ec-RNase III; RNase III

Gone, S.; Alfonso-Prieto, M.; Paudyal, S.; Nicholson, A.W. Mechanism of ribonuclease III catalytic regulation by serine phosphorylation (2016), Sci. Rep., 6, 25448 .
Organisms: Escherichia coli
Protein: rnc (P0A7Y0)
Substrates and products: ribonuclease III site-specifically cleaves double-stranded(ds) structures in diverse cellular, plasmid and phage RNAs. The catalytic sites employ Mg2+ ions to hydrolyze phosphodiesters, providing products with two-nucleotide, 3'-overhangs and 5'-phosphomonoester, 3'-hydroxyl termini; R1.1 RNA + H2O -> ? (internally 32P-labeled R1.1)
Metals and ions: Mg2+ (essential for catalysis, two Mg2+ ions in the catalytic site, and a third Mg2+ ion, which has been proposed to be involved in product release, binding structure, overview)
KM: 0.000163 mM for R1.1 RNA (recombinant phosphorylated enzyme, pH 8.0, 37°C); 0.000239 mM for R1.1 RNA (recombinant non-phosphorylated enzyme, pH 8.0, 37°C)
kcat: 0.0057 s-1 for R1.1 RNA (recombinant non-phosphorylated enzyme, pH 8.0, 37°C); 0.029 s-1 for R1.1 RNA (recombinant phosphorylated enzyme, pH 8.0, 37°C)
kcat/KM: the catalytic enhancement reflects a specific requirement for a phosphomonoester group in the alpha2-alpha3 phospholoop, rather than negative charge per se; 23.85 mM-1 s-1 for R1.1 RNA (recombinant non-phosphorylated enzyme, pH 8.0, 37°C); 177.9 mM-1 s-1 for R1.1 RNA (recombinant phosphorylated enzyme, pH 8.0, 37°C)
Function: Ec-RNase III homology-modeled structure in complex with cleaved dsRNA, overview; physiological function (ribonuclease III (RNase III) is a conserved, gene-regulatory bacterial endonuclease that cleaves double-helical structures in diverse coding and noncoding RNAs. RNase III is subject to multiple levels of control, reflective of its global regulatory functions. Escherichia coli (Ec) RNase III catalytic activity is known to increase during bacteriophage T7 infection, reflecting the expression of the phage-encoded protein kinase, T7PK. Primary substrate for RNase III is the 5500 nt transcript of the rRNA operons, containing the 16S, 23S and 5S rRNAs, with the enzyme acting co-transcriptionally to provide the immediate precursors to the mature rRNAs8. RNase III also can determine mRNA half-life by catalyzing the rate-limiting cleavage step in the decay pathway. Double-helical structures that are formed by binding of small noncoding RNAs (sRNAs) provide RNase III targets, and regulate mRNA translation and/or stability. The diversity of RNase III targets and the multiple actions of the enzyme in conjunction with sRNAs and other factors underscore the global regulatory function of RNase III)
Post-translational modification: phosphoprotein (Ec-RNase III is phosphorylated on serine in bacteriophage T7-infected cells, Ec-RNase III is phosphorylated on Ser33 and Ser34 in the N-terminal catalytic domain in vitro by purified serine/threonine-specific protein phosphotransferase activity (T7PK) targeting Ser33 and Ser34 in the N-terminal catalytic domain. Kinetic experiments reveal a 5fold increase in kcat and a 1.4fold decrease in Km following phosphorylation, providing a 7.4fold increase in catalytic efficiency. Phosphorylation does not change the rate of substrate cleavage under single-turnover conditions, indicating that phosphorylation enhances product release, which also is the rate-limiting step in the steady-state. Molecular dynamics simulations provide a mechanism for facilitated product release, in which the Ser33 phosphomonoester forms a salt bridge with the Arg95 guanidinium group, thereby weakening RNase III engagement of product. The simulations also show why glutamic acid substitution at either serine does not confer enhancement, thus underscoring the specific requirement for a phosphomonoester. T7PK phosphorylates serine in the alpha2-alpha3 loop of the RNase III catalytic domain)
Variants: S195A/S198A (site-directed mutagenesis, the mutant shows a slightly reduced phosphorylation level compared to wild-type); S33E/S34E (site-directed mutagenesis of phosphorylation sites, molecular dynamic simulations of the S33E/S34E double mutant, which formally provides the same double-negative charge as a single S33 or S34 phosphomonoester, indicate that an additional acidic residue at position 34 does not provide a stabilized interaction with R95. In contrast to the bidentate pS33-R95 side chain interaction, the observed salt bridge consists of a monodentate engagement of R95 with the E33 side chain, and no involvement of the E34 side chain. The S33E/S34E mutant shows abolished phosphorylation and cleaves R1.1 RNA with an efficiency comparable to, but not greater than unphosphorylated RNase III. The S33A/S34A double mutant is essentially fully resistant to phosphorylation)
Subunits: homodimer (the RNase III polypeptide (~220 amino acids) consists of an N-terminal catalytic domain [RIIID, about 150 amino acids (aa)] and a C-terminal dsRNA-binding domain (dsRBD, about 65 aa) joined by a short (10 aa) flexible linker. The active form of the enzyme is a homodimer, with a functionally independent catalytic site in each subunit and two dsRBDs that assist in substrate binding)
pH optimum: 8 (assay at)
Temperature optimum: 37 °C (assay at)
Cloning: recombinant expression of His6-tagged wild-type and mutant enzymes in Escherichia coli strain BL21(DE3)recA,rnc105
Purification: recombinant His6-tagged wild-type and mutant enzymes from Escherichia coli strain BL21(DE3)recA,rnc105 by nickel affinity chromatography, the tag is cleaved off by thrombin
Names used: Ec-RNase III; ribonuclease III; RNase III; rnc

Naganathan, A.; Keltz, R.; Lyon, H.; Culver, G.M. Uncovering a delicate balance between endonuclease RNase III and ribosomal protein S15 in E.coli ribosome assembly (2021), Biochimie, 191, 104-117.
Organisms: Escherichia coli, Escherichia coli BW25113
Natural substrates and products: precursor 16S rRNA + H2O -> mature 16S rRNA [Escherichia coli, Escherichia coli BW25113]; precursor 17S rRNA + H2O -> mature 17S rRNA [Escherichia coli, Escherichia coli BW25113]
Function: malfunction (double deletion of the gene rpsO encoding ribosomal protein S15 and the enzyme gene partially alleviates the observed cold sensitivity of DELTArpsO alone. The absence of the enzyme gene alleviates growth and some ribosomal defects associated with the DELTArpsO strain) [Escherichia coli]; physiological function (enzyme cleavage is one of the first steps in wild type mall subunit biogenesis, and results in the release of 17S rRNA from the primary transcript) [Escherichia coli]
Names used: RNase III [Escherichia coli]; rnc [Escherichia coli]